MNXR117523: RXN-12395.c

Reaction: 8',10-diapocarotene-8',10-dial + (2E)-geranial + (3E,5E)-6,10-dimethylundeca-3,5,9-trien-2-one = all-trans-lycopene + 2 O2
Mass and charge balanced.
Compounds:
- 8',10-diapocarotene-8',10-dial (MNXM10152; metacycM:CPD-7207), C17H20O2, charge 0, SMILES C/C(C=O)=C\C=C\C(C)=C\C=C\C=C(C)\C=C\C=O
- (2E)-geranial (MNXM1368412; chebi:16980), C10H16O, charge 0, SMILES CC(C)=CCC/C(C)=C/C=O
- (3E,5E)-6,10-dimethylundeca-3,5,9-trien-2-one (MNXM9061; chebi:67207), C13H20O, charge 0, SMILES CC(=O)/C=C/C=C(\C)CCC=C(C)C
- all-trans-lycopene (MNXM1364638; chebi:15948), C40H56, charge 0, SMILES CC(C)=CCC/C(C)=C/C=C/C(C)=C/C=C/C(C)=C/C=C/C=C(C)/C=C/C=C(C)/C=C/C=C(\C)CCC=C(C)C
- O2 (MNXM735438; chebi:15379), O2, charge 0, SMILES O=O

The same reaction in each source database:
- MetaCyc RXN-12395: all-trans-lycopene + 2 dioxygen => 8',10-diapocarotene-8',10-dial + pseudoionone + geranial
- ModelSEED rxn22864 (RXN-12395.c): 2 O2 + Lycopene = Geranial + pseudoionone + (2E,4E,6E,8E,10E,12E)-2,6,11-trimethyltetradeca-2,4,6,8,10,12-hexaenedial
